nucleoside 2'-phosphate (Homo sapiens): relations recorded in HumanCyc
The pairs below are inferred automatically from reactions and complexes. Any citations are for those, not for the pair itself.

nucleoside 2'-phosphate is produced from 2',3'-cyclic nucleotide.